Thermodynamics of the reactions of glutamate dehydrogenase (NAD(P)+) (EC 1.4.1.3), NIST TECRDB

L-glutamate(aq) + NADP(aq) + H2O(l) = 2-oxoglutarate(aq) + NADPH(aq) + ammonia(aq)
  Cook P.F.; Blanchard J.S.; Cleland W.W.; Biochemistry; 19 4853 (1980). Method: spectrophotometry. Buffer: 3-[tris(hydroxylmethyl)methyl]aminopropanesulfonic acid (0.1 mol dm-3).
  - K' 1.4E-05, T 298.15 K, pH 8.5, rating B
L-glutamate(aq) + NADP(aq) + H2O(l) = 2-oxoglutarate(aq) + NADPH(aq) + ammonia(aq)
  Olson J.A; Anfinsen C.B.; J. Biol. Chem.; 202 841 (1953). Method: spectrophotometry. Buffer: phosphate (0.2 mol dm-3).
  - K' 9.9E-07, T 300.15 K, pH 7, rating B
  - K' 3.1E-06, T 300.15 K, pH 7.5, rating B
  - K' 3.1E-07, T 300.15 K, pH 6.5, rating B
L-glutamate(aq) + NADP(aq) + H2O(l) = 2-oxoglutarate(aq) + NADPH(aq) + ammonia(aq)
  Frieden C.; J. Biol. Chem.; 234 2891 (1959). Method: spectrophotometry. Buffer: Tris (0.01 mol dm-3) + acetate.
  - K' 4.5E-06, T 298.15 K, pH 8, rating D
L-glutamate(aq) + NADP(aq) + H2O(l) = 2-oxoglutarate(aq) + NADPH(aq) + ammonia(aq)
  Subramanian S.; Biophys. Chem.; 7 375 (1978). Method: calorimetry. Buffer: phosphate.
  - T 298.15 K, pH 7.6, rating A
  - T 308.15 K, pH 7.6, rating A
L-glutamate(aq) + NADP(aq) + H2O(l) = 2-oxoglutarate(aq) + NADPH(aq) + ammonia(aq)
  Subramanian S.; Biophys. Chem.; 7 375 (1978). Method: spectrophotometry. Buffer: phosphate.
  - K' 2.91E-06, T 298.15 K, pH 7.6, rating B
  - K' 6.37E-06, T 308.15 K, pH 7.6, rating B
L-glutamate(aq) + NAD(aq) + H2O(l) = 2-oxoglutarate(aq) + NADH(aq) + ammonia(aq)
  Olson J.A; Anfinsen C.B.; J. Biol. Chem.; 202 841 (1953). Method: spectrophotometry. Buffer: phosphate (0.2 mol dm-3).
  - K' 4.6E-06, T 300.15 K, pH 7.5, rating B
  - K' 1.5E-06, T 300.15 K, pH 7, rating B
  - K' 4.6E-07, T 300.15 K, pH 6.5, rating B